Organism: Mus musculus
Source: miRTarBase
Content: experimentally tested microRNA to target interactions; genes are those of the organism named

Weak evidence from HITS-CLIP, PMID 21258322 (4):
Arf3, Cd22, Disp3, Slc15a1

Weak evidence from HITS-CLIP, PMID 23142080 (1):
Morf4l1

Weak evidence from HITS-CLIP, PMID 23597149 (1):
Tnfrsf13c

Weak evidence from HITS-CLIP, PMID 25083871 (1):
Tdrd1

microRNA: mmu-miR-5108
